Text mining of the figure suggests these Homo sapiens genes: TRADD, FADD, BAX

Caption: Both extrinsic and intrinsic pathways converge in the same terminal execution pathway, which is initiated by the cleavage of caspase-3. In the extrinsic pathway, FasL/FasR and tumor necrosis factor-alpha (TNF-α)/ tumor necrosis factor receptor (TNFR)1 associate with the adapter protein called Fas-associated death domain (FADD), and procaspase-8 and TNF-α/TNFR1 also need to bind to TNFR-associated death domain to initiate the execution pathway[]. In the intrinsic pathway, all stimuli can change the inner mitochondrial membrane to initiate the mitochondrial permeability transition and release two main groups of normally sequestered pro-apoptotic proteins, such as cytochrome c, from the mitochondria into the cytosol[]. These proteins activate procaspase-9 and caspase-9 to activate the caspase-dependent mitochondrial pathway[]. Tea polyphenols (TPs) can promote apoptosis of tumor cells. In the intrinsic pathway, TPs can up-regulate p53, Bax, and PUMA, which are proteins that promote cell death. In addition, TPs can also induce the release of cytochrome c from the mitochondria into the cytosol. In the extrinsic pathway, TPs induce apoptosis, mediated by caspase-8, through a FADD-dependent pathway. FADD: Fas-associated death domain; TRADD: TNFR-associated death domain; TP: Tea polyphenol.
Paper: Tea polyphenols and their chemopreventive and therapeutic effects on colorectal cancer. Shi-Tong Wang, et al. World J Gastroenterol. 2020 Feb 14;26(6):562-597. PMC7029350, F8
Pathway figure: Both extrinsic and intrinsic pathways converge in the same terminal execution pathway, which is initiated by the cleavage of caspase-3
